L-cysteinyl-[NO transferase protein] + L-arginine + NADPH + 2 O2 = S-nitroso-L-cysteinyl-[NO transferase protein] + L-citrulline + NADP(+) + 2 H2O
Rhea reaction RHEA:67148

Left side:
- L-cysteinyl-[NO transferase protein]: GENERIC:17198; reactive part L-cysteine residue (CHEBI:29950)
- L-arginine [L-argininium(1+)]: CHEBI:32682; formula C6H15N4O2, charge 1; SMILES NC(=[NH2+])NCCC[C@H]([NH3+])C(=O)[O-]
- NADPH [NADPH(4−)]: CHEBI:57783; formula C21H26N7O17P3, charge -4; SMILES NC(=O)C1=CN([C@@H]2O[C@H](COP(=O)([O-])OP(=O)([O-])OC[C@H]3O[C@@H](n4cnc5c(N)ncnc54)[C@H](OP(=O)([O-])[O-])[C@@H]3O)[C@@H](O)[C@H]2O)C=CC1
- 2 x O2 [dioxygen]: CHEBI:15379; formula O2, charge 0; SMILES O=O
Right side:
- S-nitroso-L-cysteinyl-[NO transferase protein]: GENERIC:17199; reactive part S-nitroso-L-cysteine residue (CHEBI:149494)
- L-citrulline [L-citrulline zwitterion]: CHEBI:57743; formula C6H13N3O3, charge 0; SMILES NC(=O)NCCC[C@H]([NH3+])C(=O)[O-]
- NADP(+) [NADP(3−)]: CHEBI:58349; formula C21H25N7O17P3, charge -3; SMILES NC(=O)c1ccc[n+]([C@@H]2O[C@H](COP(=O)([O-])OP(=O)([O-])OC[C@H]3O[C@@H](n4cnc5c(N)ncnc54)[C@H](OP(=O)([O-])[O-])[C@@H]3O)[C@@H](O)[C@H]2O)c1
- 2 x H2O [water]: CHEBI:15377; formula H2O, charge 0; SMILES O
Reaction SMILES (left to right): *N[C@@H](CS)C(*)=O.NC(=[NH2+])NCCC[C@H]([NH3+])C(=O)[O-].NC(=O)C1=CN([C@@H]2O[C@H](COP(=O)([O-])OP(=O)([O-])OC[C@H]3O[C@@H](N4C=NC5=C4N=CN=C5N)[C@H](OP(=O)([O-])[O-])[C@@H]3O)[C@@H](O)[C@H]2O)C=CC1.O=O.O=O>>*N[C@@H](CSN=O)C(*)=O.NC(=O)NCCC[C@H]([NH3+])C(=O)[O-].NC(=O)C1=CC=C[N+]([C@@H]2O[C@H](COP(=O)([O-])OP(=O)([O-])OC[C@H]3O[C@@H](N4C=NC5=C4N=CN=C5N)[C@H](OP(=O)([O-])[O-])[C@@H]3O)[C@@H](O)[C@H]2O)=C1.[H]O[H].[H]O[H]
Status: approved, chemically balanced.
Comment: Multi-step reaction: RHEA:24660 and RHEA:67140

Literature: PMID:7539994, PMID:25417112, PMID:19230661
